Caption: Schematic view of the integration of the Trm9 and Elongator-dependent mcm5 modification with cellular signaling pathways. (A) Elongator is a positive regulator of TORC2 in fission yeast by promoting the translation of Rictor and Tor1 components of the complex. In turn, TORC2 downregulates the activity of Gsk3, which is a negative regulator of Elongator through the phosphorylation of Elp4 on S114. This creates the positive feedback loop required to activate TORC2 and cell differentiation in nitrogen starvation conditions. (B) Phosphorylations of human TRM9L by various signalling cascades constitute a critical regulator of oxidative stress survival. Oxidative stress induces the rapid and dose-dependent phosphorylation of TRM9L on serine 380 downstream of the oxidative stress-activated MEK (mitogen-activated protein kinase kinase)-ERK (extracellular signal-regulated kinase)-RSK (ribosomal protein S6 kinase) signaling cascade. In addition, serine 255 phosphorylation is similarly responding to oxidative stress through an unknown pathway.
Paper: Anticodon Wobble Uridine Modification by Elongator at the Crossroad of Cell Signaling, Differentiation, and Diseases. Damien Hermand. Epigenomes. 2020 Jun;4(2):7. PMC8594718, F5
Pathway figure: Anticodon Wobble Uridine Modification by Elongator at the Crossroad of Cell Signaling, Differentiation, and Diseases
